MNXR182964: Digalactosyl-diacylglycerol galactohydrolase

Reaction: D-galactose + MGDG = 2,3-Di-O-acyl-1-O-(6-O-alpha-D-galactosyl-beta-D-galactosyl)-D- glycerol + H2O
Mass and charge balanced.
Compounds:
- D-galactose (MNXM1108176; chebi:4139), C6H12O6, charge 0, SMILES OC[C@H]1OC(O)[C@H](O)[C@@H](O)[C@H]1O
- MGDG (MNXM741363; seedM:cpd12371), C11H16O10*2, charge 0, SMILES [*]C(=O)OC[C@H](CO[C@@H]1O[C@H](CO)[C@H](O)[C@H](O)[C@H]1O)OC([*])=O
- 2,3-Di-O-acyl-1-O-(6-O-alpha-D-galactosyl-beta-D-galactosyl)-D- glycerol (MNXM34411; seedM:cpd12633), C17H26O15*2, charge 0, SMILES [*]C(=O)OC[C@H](CO[C@@H]1O[C@H](CO[C@H]2O[C@H](CO)[C@H](O)[C@H](O)[C@H]2O)[C@H](O)[C@H](O)[C@H]1O)OC([*])=O
- H2O (WATER; mnx:WATER), H2O, charge 0, SMILES [H]O[H]

The same reaction in each source database:
- ModelSEED rxn39463 (Digalactosyl-diacylglycerol galactohydrolase): H2O + 2,3-Di-O-acyl-1-O-(6-O-alpha-D-galactosyl-beta-D-galactosyl)-D- glycerol = Galactose + MGDG
